MNXR200218: 3-O-beta-D-glucopyranosyl-beta-D-glucuronide phosphorylase

Reaction: alpha-D-glucose 1-phosphate (MNXM1364214) + aldehydo-D-glucuronate (MNXM147428) = beta-D-glucosyl-(1->3)-D-glucuronate (MNXM1559984) + phosphate (MNXM9)
Mass and charge balanced.
Compounds:
- alpha-D-glucose 1-phosphate (MNXM1364214; chebi:58601), C6H11O9P, charge -2, SMILES O=P([O-])([O-])O[C@H]1O[C@H](CO)[C@@H](O)[C@H](O)[C@H]1O
- aldehydo-D-glucuronate (MNXM147428; chebi:142686), C6H9O7, charge -1, SMILES O=C[C@H](O)[C@@H](O)[C@H](O)[C@H](O)C(=O)[O-]
- beta-D-glucosyl-(1->3)-D-glucuronate (MNXM1559984; metacycM:CPD-26271), C12H19O12, charge -1, SMILES O=C([O-])[C@H]1OC(O)[C@H](O)[C@@H](O[C@@H]2O[C@H](CO)[C@@H](O)[C@H](O)[C@H]2O)[C@@H]1O
- phosphate (MNXM9; chebi:43474), HO4P, charge -2, SMILES [H]OP(=O)([O-])[O-]
EC numbers: 2.4.1.392 (3-O-beta-D-glucopyranosyl-beta-D-glucuronide phosphorylase)

The same reaction in each source database:
- MetaCyc RXN-23705: beta-D-glucosyl-(1->3)-D-glucuronate + phosphate <=> D-glucuronate + alpha-D-glucopyranose 1-phosphate
